Other reactions (part 12 of 36)

ModelSEED model template for human. Each reaction is followed by the functional roles that bring it into a model.

Rhodopsin <=> Bathorhodopsin (rxn06276; gapfilling)
S-Adenosyl-L-methionine + DNA adenine <=> S-Adenosyl-homocysteine + H+ + DNA 6-methylaminopurine (rxn06285; conditional)
NDP + beta-L-Aldose 1-phosphate <=> Phosphate + H+ + NDP-aldose (rxn06323; conditional)
ATP + Myosin light chain <=> ADP + H+ + Myosin light chain phosphate (rxn06325; conditional)
H2O + Myosin light chain phosphate <=> Phosphate + Myosin light chain (rxn06326; conditional)
O2 + 2-Oxoglutarate + Procollagen L-proline <=> CO2 + Succinate + Procollagen trans-3-hydroxy-L-proline (rxn06345; conditional)
O2 + 2-Oxoglutarate + Procollagen L-proline <=> CO2 + Succinate + Procollagen trans-4-hydroxy-L-proline (rxn06346; conditional)
UDP-xylose + Flavonol 3-O-D-glycoside <=> UDP + H+ + Flavonol 3-O-D-xylosylglycoside (rxn06353; conditional)
ATP + [Acetyl-CoA carboxylase] <=> ADP + H+ + [Acetyl-CoA carboxylase] phosphate (rxn06355; conditional)
H2O + [Acetyl-CoA carboxylase] phosphate <=> Phosphate + [Acetyl-CoA carboxylase] (rxn06356; conditional)
H2O + ADP-D-ribosyl-[dinitrogen reductase] <=> ADP-D-ribose + [Dinitrogen reductase] (rxn06381; gapfilling)
NAD + [Dinitrogen reductase] <=> H+ + Nicotinamide + ADP-D-ribosyl-[dinitrogen reductase] (rxn06382; conditional)
ATP + [Pyruvate dehydrogenase (acetyl-transferring)] <=> ADP + H+ + [Pyruvate dehydrogenase (acetyl-transferring)] phosphate (rxn06383; conditional)
H2O + [Pyruvate dehydrogenase (acetyl-transferring)] phosphate <=> Phosphate + [Pyruvate dehydrogenase (acetyl-transferring)] (rxn06384; conditional)
2 H2O + MGDG <=> 2 Carboxylic acid + Galactosylglycerol (rxn06387; conditional)
ATP + [L-Glutamate:ammonia ligase (ADP-forming)] <=> PPi + Adenylyl-[L-glutamate:ammonia ligase (ADP-forming)] (rxn06390; conditional)
H2O + Adenylyl-[L-glutamate:ammonia ligase (ADP-forming)] <=> AMP + H+ + [L-Glutamate:ammonia ligase (ADP-forming)] (rxn06391; conditional)
  requires: adenylyl-[glutamate---ammonia ligase] hydrolase (EC 3.1.4.15)
H2O + N-Acetyl-D-glucosaminylphosphatidylinositol <=> Acetate + D-Glucosaminylphosphatidylinositol (rxn06392; conditional)
Neu5Ac + LacCer <=> H2O + GM3 (rxn06394; conditional)
UDP-N-acetylglucosamine + N-Acetyl-D-galactosaminyl-R <=> UDP + H+ + N-Acetyl-beta-D-glucosaminyl-1,3-N-acetyl-D-galactosaminyl-R (rxn06396; conditional)
UDP-N-acetylglucosamine + N-Acetyl-beta-D-glucosaminyl-1,3-N-acetyl-D-galactosaminyl-R <=> UDP + H+ + N-Acetyl-beta-D-glucosaminyl-1,6-(N-acetyl-beta-D-glucosaminyl-1,3)- N-acetyl-D-galactosaminyl-R (rxn06397; conditional)
  requires: acetylgalactosaminyl-O-glycosyl-glycoprotein beta-1,6-N-acetylglucosaminyltransferase (EC 2.4.1.148)
H2O + [3-Methyl-2-oxobutanoate dehydrogenase (lipoamide)] phosphate <=> Phosphate + [3-Methyl-2-oxobutanoate dehydrogenase (lipoamide)] (rxn06398; conditional)
ATP + [3-Methyl-2-oxobutanoate dehydrogenase (lipoamide)] <=> ADP + H+ + [3-Methyl-2-oxobutanoate dehydrogenase (lipoamide)] phosphate (rxn06399; conditional)
GDP-L-fucose + 1,4-beta-Galactosyl-N-acetyl-D-glucosaminyl-R <=> GDP + H+ + 1,4-beta-D-Galactosyl-(alpha-1,3-L-fucosyl)-N-acetyl-D-glucosaminyl- R (rxn06400; conditional)
UDP-galactose + Galactogen <=> UDP + H+ + 1,6-beta-D-Galactosylgalactogen (rxn06452; conditional)
5-10-Methylenetetrahydrofolate + FADH2 + tRNA UpsiC <=> FAD + Tetrahydrofolate + tRNA TpsiC (rxn06459; conditional)
S-Adenosyl-L-methionine + Desmosterol <=> S-Adenosyl-homocysteine + H+ + 24-Methylenecholesterol (rxn06465; gapfilling)
Acetyl-CoA + 2-Arylethylamine <=> CoA + H+ + N-Acetyl-2-arylethylamine (rxn06476; conditional)
Acetyl-CoA + Gentamicin C <=> CoA + H+ + N3'-Acetylgentamicin C (rxn06478; conditional)
S-Adenosyl-L-methionine + G(5')pppR-RNA <=> S-Adenosyl-homocysteine + m7G(5')pppR-RNA (rxn06490; conditional)
GTP + (5')ppPur-mRNA <=> PPi + G(5')pppR-RNA (rxn06499; conditional)
Pyruvate + H+ + 2,2-Dialkylglycine <=> CO2 + L-Alanine + Dialkyl ketone (rxn06509; conditional)
CPD-8528 <=> Glyoxalate + Peptidyl amide (rxn06514; conditional)
O2 + L-Ascorbate + H+ + Peptidylglycine <=> H2O + Dehydroascorbate + Peptidyl(2-hydroxyglycine) (rxn06524; conditional)
H2O + R-S-Glutathione <=> L-Glutamate + H+ + R-S-Alanylglycine (rxn06528; gapfilling)
S-Adenosyl-L-methionine + m7G(5')pppR-RNA <=> S-Adenosyl-homocysteine + H+ + m7G(5')pppRm-RNA (mRNA containing a 2'-O-methylpurine cap) (rxn06531; conditional)
H2O + Oxidized glutathione + Pyrimidodiazepine <=> 2 GSH + 6-Pyruvoyltetrahydropterin (rxn06547; conditional)
Myristoyl-CoA + Glycylpeptide <=> CoA + H+ + N-Tetradecanoylglycylpeptide (rxn06549; conditional)
Thioglycolate + 3-Chloro-L-alanine <=> H+ + Cl- + L-Carbocisteine (rxn06551; conditional)
  requires: S-carboxymethylcysteine synthase (EC 4.5.1.5)
L-Glutamine + D-Glutamyl-peptide <=> NH3 + H+ + 5-Glutamyl-D-glutamyl-peptide (rxn06554; gapfilling)
Palmitoyl-CoA + Myelin proteolipid <=> CoA + O-Palmitoyl-[myelin proteolipid] (rxn06559; conditional)
H2O + 1-Alkyl-2-acetyl-sn-glycerol <=> Acetate + H+ + 1-Alkyl-sn-glycerol (rxn06567; conditional)
Protein + Dolichyl phosphate D-mannose <=> H+ + Dolichyl phosphate + O-D-Mannosylprotein (rxn06575; gapfilling)
O2 + 2-Oxoglutarate + Peptide L-aspartate <=> CO2 + Succinate + Peptide 3-hydroxy-L-aspartate (rxn06576; conditional)
NAD + Diphthamide <=> H+ + Nicotinamide + EF-2 N-(ADP-D-ribosyl)diphthamide (rxn06577; conditional)
GDP-L-fucose + beta-D-Galactosyl-R <=> GDP + H+ + alpha-L-Fucosyl-1,2-beta-D-galactosyl-R (rxn06581; conditional)
  requires: galactoside 2-alpha-L-fucosyltransferase (EC 2.4.1.69)
GDP-mannose + tRNA(Asp)-queuosine <=> GDP + H+ + tRNA(Asp)-O-5''-beta-D-mannosylqueuosine (rxn06582; conditional)
H2O + trdox + Peptide-L-methionine <=> trdrd + Peptide-L-methionine (S)-S-oxide (rxn06595; conditional)
Amino acid + (5-L-Glutamyl)-peptide <=> Peptide + 5-L-Glutamyl amino acid (rxn06608; conditional)
Acetyl-CoA + alpha-Tubulin L-lysine <=> CoA + H+ + alpha-Tubulin N6-acetyl-L-lysine (rxn06616; conditional)
Protein asparagine + Oligosaccharide-PP-Dol <=> Dolichyl diphosphate + Glycoprotein with the oligosaccharide chain attached by N-glycosyl linkage to protein L-asparagine (rxn06620; conditional)
Lipoamide + 3MOP <=> CO2 + S-(2-Methylbutanoyl)-dihydrolipoamide-E (rxn06621; conditional)
Carbamoylphosphate + 3-Hydroxymethyl ceph-3-em-4-carboxylate <=> Phosphate + 3-Carbamoyloxymethylcephem (rxn06636; conditional)
H2O + 2'-Deoxyribonucleoside diphosphate + trdox <=> trdrd + Ribonucleoside diphosphate (rxn06641; conditional)
H2O + 2'-Deoxyribonucleoside triphosphate + trdox <=> Ribonucleoside triphosphate + trdrd (rxn06648; conditional)
  requires: ribonucleoside-triphosphate reductase (EC 1.17.4.2)
Acetyl-CoA + Ribosomal-protein L-alanine <=> CoA + H+ + Ribosomal-protein N-acetyl-L-alanine (rxn06649; conditional)
UDP-galactose + 2-(2-Hydroxyacyl)sphingosine <=> UDP + H+ + 1-(beta-D-Galactosyl)-2-(2-hydroxyacyl)sphingosine (rxn06653; conditional)
4 H2O + 3 NADP + CO2 + Lathosterol <=> 3 NADPH + 3 O2 + 3 H+ + Methostenol (rxn06655; conditional)
  requires: sterol-4alpha-carboxylate 3-dehydrogenase (decarboxylating) (EC 1.1.1.170) OR 3-keto-steroid reductase (EC 1.1.1.270)
GDP-mannose + Chitobiosyldiphosphodolichol <=> GDP + H+ + alpha-D-Mannosylchitobiosyldiphosphodolichol (rxn06656; conditional)
Acetyl-CoA + 2-Deoxystreptamine antibiotic <=> CoA + H+ + N3'-Acetyl-2-deoxystreptamine antibiotic (rxn06660; conditional)
UDP-galactose + D-Galactosyl-1,4-beta-D-glucosyl-R <=> UDP + H+ + D-Galactosyl-1,3-beta-D-galactosyl-1,4-beta-D-glucosyl-R (rxn06690; conditional)
ATP + Acetate + Citrate (pro-3S)-lyase (thiol form) <=> PPi + AMP + Citrate (pro-3S)-lyase (acetyl form) (rxn06694; conditional)
H2O + Citrate (pro-3S)-lyase (acetyl form) <=> Acetate + H+ + Citrate (pro-3S)-lyase (thiol form) (rxn06695; conditional)
H2O + DGDG <=> Galactose + MGDG (rxn06701; gapfilling)
UDP-N-acetylglucosamine + N-Acetyl-D-glucosaminyldiphosphodolichol <=> UDP + H+ + Chitobiosyldiphosphodolichol (rxn06709; conditional)
Lecithin + Retinol-(cellular-retinol-binding-protein) <=> 3-Lysolecithin + Retinyl-ester-(cellular-retinol-binding-protein) (rxn06717; conditional)
H2O + [Hydroxymethylglutaryl-CoA reductase (NADPH)] phosphate <=> Phosphate + [Hydroxymethylglutaryl-CoA reductase (NADPH)] (rxn06720; conditional)
ATP + [Hydroxymethylglutaryl-CoA reductase (NADPH)] <=> ADP + H+ + [Hydroxymethylglutaryl-CoA reductase (NADPH)] phosphate (rxn06725; conditional)
ATP + BIOT + Apo-[acetyl-CoA carboxylase] <=> PPi + AMP + H+ + Holo-[acetyl-CoA carboxylase] (rxn06726; conditional)
ATP + BIOT + Apo-[methylmalonyl-CoA-carboxyltransferase] <=> PPi + AMP + H+ + Holo-[methylmalonyl-CoA-carboxyltransferase] (rxn06727; conditional)
CMP-N-acetylneuraminate + alpha-N-Acetylneuraminyl-2,3-beta-D-galactosyl-R <=> CMP + H+ + alpha-N-Acetylneuraminyl-2,8-alpha-N-acetylneuraminyl-2,3-beta-D- galactosyl-R (rxn06728; conditional)
UDP-N-acetylglucosamine + beta-D-Galactosyl-1,3-N-acetyl-D-galactosaminyl-R <=> UDP + H+ + beta-D-Galactosyl-1,3-(N-acetyl-beta-D-glucosaminyl-1,6)-N-acetyl-D- galactosaminyl-R (rxn06731; conditional)
CDP-abequose + D-Mannosyl-L-rhamnosyl-D-galactose-1-diphospholipid <=> H+ + CDP + D-Abequosyl-D-mannosyl-rhamnosyl-D-galactose-1-diphospholipid (rxn06733; conditional)
ATP + BIOT + Apo-[propionyl-CoA-carboxylase (ATP-hydrolysing)] <=> PPi + AMP + H+ + Holo-[propionyl-CoA-carboxylase (ATP-hydrolysing)] (rxn06734; conditional)
CMP-N-acetylneuraminate + beta-D-Galactosyl-1,3-N-acetyl-D-galactosaminyl-R <=> CMP + H+ + alpha-N-Acetylneuraminyl-2,3-beta-D-galactosyl-1,3-N-acetyl-alpha-D- galactosaminyl-R (rxn06740; conditional)
UDP-N-acetyl-D-galactosamine + D-Glucuronyl-N-acetyl-1,3-beta-D-galactosaminylproteoglycan <=> UDP + H+ + N-Acetyl-beta-D-galactosaminyl-1,4-beta-D-glucuronyl-N-acetyl-1,3- beta-D-galactosaminylproteoglycan (rxn06741; conditional)
ATP + BIOT + Apo-[methylcrotonoyl-CoA-carboxylase] <=> PPi + AMP + H+ + Holo-[methylcrotonoyl-CoA-carboxylase] (rxn06742; conditional)
UDPglucuronate + 3-beta-D-Galactosyl-4-beta-D-galactosyl-O-beta-D-xylosylprotein <=> UDP + H+ + beta-D-Glucuronyl-1,3-D-galactosylproteoglycan (rxn06743; conditional)
CMP-N-acetylneuraminate + GA2 <=> CMP + H+ + GM2 (rxn06748; conditional)
  requires: lactosylceramide alpha-2,3-sialyltransferase (EC 2.4.99.9)
CMP-N-acetylneuraminate + GM2 <=> CMP + H+ + GD2 (rxn06750; conditional)
H2O + GM1 <=> Galactose + GM2 (rxn06751; gapfilling)
H2O + GM2 <=> Neu5Ac + GA2 (rxn06752; conditional)
3-phosphoadenylylsulfate + alpha-D-Glucosyl-1,6-alpha-D-glucosyl-1,6-alpha-D-glucosyl-1,3-1-O- alkyl-2-O-acylglycerol <=> Adenosine 3-5-bisphosphate + H+ + 6-Sulfo-alpha-D-glucosyl-1,6-alpha-D-glucosyl-1,6-alpha-D-glucosyl- 1,3-1-O-alkyl-2-O-acylglycerol (rxn06753; conditional)
CMP-N-acetylneuraminate + CPD-19631 <=> CMP + H+ + GM1 (rxn06757; conditional)
  requires: lactosylceramide alpha-2,3-sialyltransferase (EC 2.4.99.9)
CMP-N-acetylneuraminate + GM1 <=> CMP + H+ + GD1b (rxn06759; conditional)
Neu5Ac + GM1 <=> H2O + GD1a (rxn06760; conditional)
Phosphatidylglycerol + Aminoacyl-tRNA <=> tRNA + Aminoacyl-phosphatidylglycerol (rxn06763; gapfilling)
Se-Methylselenocysteine + (5-L-Glutamyl)-peptide <=> 5-L-Glutamyl-Se-methylselenocysteine + Peptide (rxn06817; conditional)
UDP-glucose + Cyanohydrin <=> UDP + H+ + Cyanoglycoside (rxn06822; conditional)
  requires: cyanohydrin beta-glucosyltransferase (EC 2.4.1.85)
H2O + Cyanoglycoside <=> D-Glucose + Cyanohydrin (rxn06823; conditional)
Acetyl-CoA + R-S-Alanine <=> CoA + H+ + Mercapturonate (rxn06824; gapfilling)
Undecaprenyl-diphospho-N-acetylmuramoyl-(N-acetylglucosamine)-L-alanyl-D-isoglutaminyl-L-lysyl-D-alanyl-D-alanine + 5 Glycyl-tRNA(Gly) <=> 5 H+ + Undecaprenyl-diphospho-N-acetylmuramoyl-(N-acetylglucosamine)-L- alanyl-D-isoglutaminyl-L-lysyl-(glycyl)5-D-alanyl-D-alanine + 5 tRNA(Gly) (rxn06837; gapfilling)
UDP-N-acetyl-D-galactosamine + Fuc-alpha1->2Gal-beta1->3GlcNAc-beta1->3Gal-beta1->4Glc-beta1-1'Cer <=> UDP + H+ + Type A glycolipid (rxn06857; gapfilling)
ATP + L-Glutamate + 10-Formyl-THF-L-glutamate <=> ADP + Phosphate + H+ + 10-Formyl-THF-polyglutamate (rxn06882; gapfilling)
Spermidine + [enzyme]-lysine <=> 1,3-Propanediamine + [eIF5A-precursor]-deoxyhypusine (rxn06900; conditional)
H+ + Isopentenyldiphosphate + trans,trans,cis-Geranylgeranyl diphosphate <=> PPi + Dehydrodolichol diphosphate (rxn06932; gapfilling)
O2 + Cl- <=> Chlorite (rxn06953; conditional)
  requires: chlorite O2-lyase (EC 1.13.11.49)
S-Adenosyl-L-methionine + Methylarsonite <=> S-Adenosyl-homocysteine + 2 H+ + Cacodylate (rxn06966; conditional)
NAD + H+ + Reducedferredoxin <=> NADH + Oxidizedferredoxin (rxn06990; conditional)
  requires: ferredoxin---NAD+ reductase (EC 1.18.1.3)
H2O + O2 + alpha-Amino acid <=> NH3 + H2O2 + 2-Oxo acid (rxn07053; conditional)
  requires: D-glutamate oxidase (EC 1.4.3.7)
H2O + H+ + Amide <=> NH3 + Carboxylic acid (rxn07056; conditional)
  requires: 5-aminopentanamidase (EC 3.5.1.30) OR peptidyl-glutaminase (EC 3.5.1.43)
CoA + Indolepyruvate + Oxidizedferredoxin <=> CO2 + H+ + S-2-(Indol-3-yl)acetyl-CoA + Reducedferredoxin (rxn07193; conditional)
2 RSH + ROOH <=> H2O + ROH + R-S-S-R (rxn07199; gapfilling)
NADP + H2 <=> NADPH + H+ (rxn07200; conditional)
11 NADPH + S-Adenosyl-L-methionine + Acetyl-CoA + 18 H+ + 8 Malonyl-CoA <=> 6 H2O + 11 NADP + 9 CoA + 8 CO2 + S-Adenosyl-homocysteine + Dihydromonacolin L (rxn07217; conditional)
NADPH + Acetyl-CoA + 3 H+ + 3 Malonyl-CoA <=> H2O + NADP + 4 CoA + 3 CO2 + 6-Methylsalicylate (rxn07218; conditional)
D-Fructose + NDP-glucose <=> Sucrose + NDP (rxn07221; conditional)
UDP-N-acetylglucosamine + 6-(alpha-D-Mannosyl)-beta-D-mannosyl-R <=> UDP + H+ + 6-(2-[N-Acetyl-beta-D-glucosaminyl]-alpha-D-mannosyl)-beta-D- mannosyl-R (rxn07222; conditional)
UDP-N-acetylglucosamine + beta-D-Mannosyl-R <=> UDP + H+ + 4-(N-Acetyl-beta-D-glucosaminyl)-beta-D-mannosyl-R (rxn07223; conditional)
2-Oxoglutarate + alpha,omega-Diamine <=> L-Glutamate + omega-Aminoaldehyde (rxn07225; conditional)
UDP-N-acetylglucosamine + beta-D-Glucuronosyl-(1->4)-N-acetyl-alpha-D-glucosaminylproteoglycan <=> UDP + H+ + N-Acetyl-alpha-D-glucosaminyl-(1->4)-beta-D-glucuronosyl-(1->4)-N- acetyl-alpha-D-glucosaminylproteoglycan (rxn07239; conditional)
UDPglucuronate + N-Acetyl-alpha-D-glucosaminyl-(1->4)-beta-D-glucuronosylproteoglycan <=> UDP + H+ + beta-D-Glucuronosyl-(1->4)-N-acetyl-alpha-D-glucosaminyl-(1->4)- beta-D-glucuronosylproteoglycan (rxn07240; conditional)
UDPglucuronate + N-Acetyl-beta-D-galactosaminyl-(1->4)-beta-D- glucuronosylproteoglycan <=> UDP + H+ + beta-D-Glucuronosyl-(1->3)-N-acetyl-beta-D-galactosaminyl-(1->4)- beta-D-glucuronosylproteoglycan (rxn07241; conditional)
NADH + H+ + Chinone <=> NAD + Quinol (rxn07251; conditional)
H+ + Chinone + Reduced nicotinamide riboside <=> Quinol + N-Ribosylnicotinamide (rxn07252; conditional)
  requires: ribosyldihydronicotinamide dehydrogenase (quinone) (EC 1.10.99.2)
UDP-N-acetylglucosamine + beta-D-Glucuronyl-1,3-D-galactosylproteoglycan <=> UDP + H+ + alpha-N-Acetyl-D-glucosaminyl-(1->4)-beta-D-glucuronosyl-(1->3)- beta-D-galactosyl-(1->3)-beta-D-galactosyl-(1->4)-beta-D- xylosylproteoglycan (rxn07268; conditional)
NAD + Spermidine <=> NADH + H+ + Dehydrospermidine (rxn07308; conditional)
NADH + H+ + N-(4-Aminobutylidene)-[enzyme]-lysine <=> NAD + [eIF5A-precursor]-deoxyhypusine (rxn07309; conditional)
[enzyme]-lysine + Dehydrospermidine <=> 1,3-Propanediamine + N-(4-Aminobutylidene)-[enzyme]-lysine (rxn07310; conditional)
15-cis-Phytoene <=> 2 H2 + 9,9'-Di-cis-zeta-carotene (rxn07341; gapfilling)
9,9'-Di-cis-zeta-carotene <=> 2 H2 + 7,9,7',9'-Tetra-cis-lycopene (rxn07342; gapfilling)
Lycopene <=> H2 + 3,4-Dehydrolycopene (rxn07349; gapfilling)
Rhodovibrin <=> H2 + Hydroxyspirilloxanthin (rxn07354; gapfilling)
gamma-Carotene + H2 <=> 1',2'-Dihydro-gamma-carotene (rxn07371; gapfilling)
H2O + Cholesterol-5alpha,6alpha-epoxide <=> 3beta,5alpha,6beta-Cholestanetriol (rxn07428; conditional)
H2O + O2 + L-Lysine <=> NH3 + H2O2 + Allysine (rxn07429; conditional)
H2O + L-Methionine + trdox <=> trdrd + L-Methionine (S)-S-oxide (rxn07437; conditional)
H2O + L-Methionine + trdox <=> trdrd + L-Methionine (R)-S-oxide (rxn07439; conditional)
  requires: L-methionine (R)-S-oxide reductase (EC 1.8.4.14)
FAD <=> AMP + H+ + Riboflavin cyclic-4',5'-phosphate (rxn07452; conditional)
  requires: FAD-AMP lyase (cyclizing) (EC 4.6.1.15)
2 ATP + NH3 + H2CO3 <=> 2 ADP + Phosphate + 2 H+ + Carbamoylphosphate (rxn07456; conditional)
3-phosphoadenylylsulfate + Petromyzonol <=> Adenosine 3-5-bisphosphate + H+ + Petromyzonol 24-sulfate (rxn07604; conditional)
3-phosphoadenylylsulfate + Scymnol <=> Adenosine 3-5-bisphosphate + H+ + 5beta-Scymnol sulfate (rxn07605; conditional)
2 GTP <=> 2 PPi + cdiGMP (rxn07846; conditional)
ATP + ddca + 2-Acyl-sn-glycero-3-phosphoethanolamine dodecanoyl <=> PPi + AMP + phosphatidylethanolamine didodecanoyl (rxn07946; gapfilling)
ATP + Myristic acid + 2-Acyl-sn-glycero-3-phosphoethanolamine tetradecanoyl <=> PPi + AMP + phosphatidylethanolamine ditetradecanoyl (rxn07947; gapfilling)
ATP + tetradecenoate + 2-Acyl-sn-glycero-3-phosphoethanolamine tetradec-7-enoyl <=> PPi + AMP + phosphatidylethanolamine ditetradec-7-enoyl (rxn07948; gapfilling)
ATP + Palmitate + 2-Acyl-sn-glycero-3-phosphoethanolamine (n-C16:0) <=> PPi + AMP + phosphatidylethanolamine dihexadecanoyl (rxn07949; gapfilling)
ATP + hexadecenoate + 2-Acyl-sn-glycero-3-phosphoethanolamine hexadec-9-enoyl <=> PPi + AMP + phosphatidylethanolamine dihexadec-9enoyl (rxn07950; gapfilling)
ATP + ocdca + 2-Acyl-sn-glycero-3-phosphoethanolamine (n-C18:0) <=> PPi + AMP + phosphatidylethanolamine dioctadecanoyl (rxn07951; gapfilling)
ATP + octadecenoate + 2-Acyl-sn-glycero-3-phosphoethanolamine octadec-11-enoyl <=> PPi + AMP + phosphatidylethanolamine dioctadec-11-enoyl (rxn07952; gapfilling)
ATP + ddca + 2-Acyl-sn-glycero-3-phosphoglycerol dodecanoyl <=> PPi + AMP + Phosphatidylglycerol didodecanoyl (rxn07960; gapfilling)
ATP + Myristic acid + 2-Acyl-sn-glycero-3-phosphoglycerol tetradecanoyl <=> PPi + AMP + Phosphatidylglycerol ditetradecanoyl (rxn07961; gapfilling)
ATP + tetradecenoate + 2-Acyl-sn-glycero-3-phosphoglycerol tetradec-7-enoyl <=> PPi + AMP + Phosphatidylglycerol ditetradec-7-enoyl (rxn07962; gapfilling)
ATP + Palmitate + 2-Acyl-sn-glycero-3-phosphoglycerol hexadecanoyl <=> PPi + AMP + Phosphatidylglycerol dihexadecanoyl (rxn07963; gapfilling)
ATP + hexadecenoate + 2-Acyl-sn-glycero-3-phosphoglycerol hexadec-9-enoyl <=> PPi + AMP + Phosphatidylglycerol dihexadec-9-enoyl (rxn07964; gapfilling)
ATP + ocdca + 2-Acyl-sn-glycero-3-phosphoglycerol octadecanoyl <=> PPi + AMP + Phosphatidylglycerol dioctadecanoyl (rxn07965; gapfilling)
ATP + octadecenoate + 2-Acyl-sn-glycero-3-phosphoglycerol octadec-11-enoyl <=> PPi + AMP + Phosphatidylglycerol dioctadec-11-enoyl (rxn07966; gapfilling)
NADH + H+ + 2-Dehydro-D-gluconate <=> NAD + GLCN (rxn07967; gapfilling)
NADH + H+ + 2-Dehydro-L-gulonate <=> NAD + L-Idonate (rxn07969; gapfilling)
NADPH + H+ + 2-Dehydro-L-gulonate <=> NADP + L-Idonate (rxn07970; conditional)
  requires: gluconate 2-dehydrogenase (EC 1.1.1.215)
(R)-3-hydroxy-cis-dodec-5-enoyl-[acyl-carrier protein] <=> H2O + trans-3-cis-5-dodecenoyl-[acyl-carrier protein] (rxn07976; gapfilling)
(R)-3-hydroxy-cis-myristol-7-eoyl-[acyl-carrier protein] <=> H2O + trans-3-cis-7-myristoleoyl-[acyl-carrier protein] (rxn07977; gapfilling)
(R)-3-hydroxy-cis-palm-9-eoyl-[acyl-carrier protein] <=> H2O + trans-3-cis-9-palmitoleoyl-[acyl-carrier protein] (rxn07978; gapfilling)
R-3-Hydroxyoctadecanoyl-acyl-carrierprotein- <=> H2O + trans-octadec-2-enoyl-[acyl-carrier protein] (rxn07979; gapfilling)
(R)-3-hydroxy-cis-vacc-11-enoyl-[acyl-carrier protein] <=> H2O + trans-3-cis-11-vacceoyl-[acyl-carrier protein] (rxn07980; gapfilling)
(R)-3-Hydroxyacyl-[acyl-carrier protein] <=> H2O + But-2-enoyl-[acyl-carrier protein] (rxn07981; gapfilling)
NADPH + H+ + 3-oxo-cis-dodec-5-enoyl-[acyl-carrier protein] <=> NADP + (R)-3-hydroxy-cis-dodec-5-enoyl-[acyl-carrier protein] (rxn07987; gapfilling)
NADPH + H+ + 3-oxo-cis-myristol-7-eoyl-[acyl-carrier protein] <=> NADP + (R)-3-hydroxy-cis-myristol-7-eoyl-[acyl-carrier protein] (rxn07989; gapfilling)
NADPH + H+ + 3-oxo-cis-palm-9-eoyl-[acyl-carrier protein] <=> NADP + (R)-3-hydroxy-cis-palm-9-eoyl-[acyl-carrier protein] (rxn07991; gapfilling)
NADPH + H+ + 3-Oxooctadecanoyl-[acyl-carrier protein] <=> NADP + R-3-Hydroxyoctadecanoyl-acyl-carrierprotein- (rxn07992; gapfilling)
NADPH + H+ + 3-oxo-cis-vacc-11-enoyl-[acyl-carrier protein] <=> NADP + (R)-3-hydroxy-cis-vacc-11-enoyl-[acyl-carrier protein] (rxn07993; gapfilling)
NADPH + Acetoacetyl-ACP <=> NADP + (R)-3-Hydroxyacyl-[acyl-carrier protein] (rxn07994; gapfilling)
Malonyl-acyl-carrierprotein- + cis-dec-3-enoyl-[acyl-carrier protein] <=> CO2 + ACP + 3-oxo-cis-dodec-5-enoyl-[acyl-carrier protein] (rxn07997; gapfilling)
Malonyl-acyl-carrierprotein- + cis-dodec-5-enoyl-[acyl-carrier protein] <=> CO2 + ACP + 3-oxo-cis-myristol-7-eoyl-[acyl-carrier protein] (rxn07998; gapfilling)
Malonyl-acyl-carrierprotein- + Tetradecenoyl-ACP <=> CO2 + ACP + 3-oxo-cis-palm-9-eoyl-[acyl-carrier protein] (rxn08000; gapfilling)
Malonyl-acyl-carrierprotein- + Palmitoyl-ACP <=> CO2 + ACP + 3-Oxooctadecanoyl-[acyl-carrier protein] (rxn08001; gapfilling)
Malonyl-acyl-carrierprotein- + Hexadecenoyl-ACP <=> CO2 + ACP + 3-oxo-cis-vacc-11-enoyl-[acyl-carrier protein] (rxn08002; gapfilling)
H2O + 5'-Deoxyadenosine <=> Adenine + 5'-deoxyribose (rxn08013; gapfilling)
ATP + Myristic acid + ACP <=> PPi + AMP + Myristoyl-ACP (rxn08014; gapfilling)
ATP + ACP + tetradecenoate <=> PPi + AMP + H+ + Tetradecenoyl-ACP (rxn08015; gapfilling)
ATP + Palmitate + ACP <=> PPi + AMP + H+ + Palmitoyl-ACP (rxn08016; gapfilling)
ATP + ACP + hexadecenoate <=> PPi + AMP + H+ + Hexadecenoyl-ACP (rxn08017; gapfilling)
ATP + ACP + octadecenoate <=> PPi + AMP + H+ + Octadecenoyl-ACP (rxn08018; gapfilling)
ATP + ocdca + ACP <=> PPi + AMP + H+ + Octadecanoyl-ACP (rxn08019; gapfilling)
ATP + ddca + ACP <=> PPi + AMP + Dodecanoyl-ACP (rxn08020; gapfilling)
ATP + Decanoate + ACP <=> PPi + AMP + Decanoyl-ACP (rxn08021; gapfilling)
ATP + octanoate + ACP <=> PPi + AMP + Octanoyl-ACP (rxn08022; gapfilling)
dTDP-4-acetamido-4,6-dideoxy-D-galactose + Undecaprenyl-diphospho-N-acetylglucosamine-N-acetylmannosaminuronate <=> H+ + dTDP + Undecaprenyl-diphospho N-acetylglucosamine-N-acetylmannosaminuronate-N-acetamido-4,6-dideoxy-D-galactose (rxn08023; gapfilling)
Acetyl-CoA + Anthranilate <=> CoA + N-Acetylanthranilate (rxn08034; gapfilling)
Undecaprenyl diphospho N-acetyl-glucosamine + UDP-N-acetyl-D-mannosaminouronate <=> UDP + H+ + Undecaprenyl-diphospho-N-acetylglucosamine-N-acetylmannosaminuronate (rxn08045; gapfilling)
FAD + strcoa <=> FADH2 + (2E)-Octadecenoyl-CoA (rxn08053; gapfilling)
AMP + GTP <=> ADP + GDP (rxn08066; gapfilling)
AMP + ITP <=> ADP + IDP (rxn08067; gapfilling)
H2O + 2 H+ + N-Acetyl-D-glucosamine(anhydrous)N-Acetylmuramyl-tripeptide <=> N-Acetyl-D-glucosamine + 1,6-anhydrous-N-Acetylmuramyl-tripeptide (rxn08074; gapfilling)
L-alanine-D-glutamate <=> L-alanine-L-glutamate (rxn08100; gapfilling)
Pyridoxal phosphate + L-Alanine <=> Pyruvate + Pyridoxamine phosphate (rxn08103; gapfilling)
H2O + NADP + Propanal <=> NADPH + 2 H+ + Propionate (rxn08110; gapfilling)
H2O + NAD + Butanal <=> NADH + 2 H+ + Butyrate (rxn08111; gapfilling)
NADH + H+ + Acetol <=> NAD + (R)-1,2-Propanediol (rxn08122; gapfilling)
H2O + 1,6-anhydrous-N-Acetylmuramyl-tripeptide <=> 2 H+ + L-alanine-D-glutamate-meso-2,6-diaminoheptanedioate + 1,6-anhydrous-N-Acetylmuramate (rxn08123; gapfilling)
H2O + 1,6-anhydrous-N-Acetylmuramyl-tetrapeptide <=> 2 H+ + L-alanine-D-glutamate-meso-2,6-diaminoheptanedioate-D-alanine + 1,6-anhydrous-N-Acetylmuramate (rxn08124; gapfilling)
H2O + 1,6-anhydrous-N-Acetylmuramyl-tetrapeptide <=> D-Alanine + 1,6-anhydrous-N-Acetylmuramyl-tripeptide (rxn08125; gapfilling)
S-Adenosyl-L-methionine + 2-Demethylmenaquinol 8 <=> S-Adenosyl-homocysteine + H+ + Menaquinol 8 (rxn08130; gapfilling)
H2O + ATP + 1,6-anhydrous-N-Acetylmuramate <=> ADP + H+ + MurNAc 6-phosphate (rxn08136; gapfilling)
L-Aspartate + Ubiquinone-8 <=> Iminoaspartate + Ubiquinol-8 (rxn08166; gapfilling)
L-Aspartate + Menaquinone 8 <=> Iminoaspartate + Menaquinol 8 (rxn08167; gapfilling)
L-Aspartate + Fumarate <=> Succinate + Iminoaspartate (rxn08168; gapfilling)
2 GSH + H+ + Arsenate <=> H2O + Oxidized glutathione + Arsenite (rxn08171; gapfilling)
2 S-Adenosyl-L-methionine + phosphatidylethanolamine dihexadec-9enoyl <=> 2 S-Adenosyl-homocysteine + 3 H+ + cyclopropane phosphatidylethanolamine dihexadec-9,10-cyclo-anoyl (rxn08206; gapfilling)
2 S-Adenosyl-L-methionine + Phosphatidylglycerol dihexadec-9-enoyl <=> 2 S-Adenosyl-homocysteine + 2 H+ + cyclopropane phosphatidylglycerol dihexadec-9,10-cyclo-anoyl (rxn08207; gapfilling)
2 S-Adenosyl-L-methionine + phosphatidylethanolamine dioctadec-11-enoyl <=> 2 S-Adenosyl-homocysteine + 3 H+ + cyclopropane phosphatidylethanolamine dioctadec-11,12-cyclo-anoyl (rxn08208; gapfilling)
2 S-Adenosyl-L-methionine + Phosphatidylglycerol dioctadec-11-enoyl <=> 2 S-Adenosyl-homocysteine + 2 H+ + cyclopropane phosphatidylglycerol dioctadec-11,12-cyclo-anoyl (rxn08209; gapfilling)
Carnitine + gamma-butyrobetainyl-CoA <=> gamma-butyrobetaine + Carnitinyl-CoA (rxn08254; gapfilling)
ATP + CoA + Carnitine <=> ADP + Phosphate + Carnitinyl-CoA (rxn08255; gapfilling)
Carnitinyl-CoA <=> D-carnitinyl-CoA (rxn08256; gapfilling)
crotonobetaine + Carnitinyl-CoA => Carnitine + crotonobetainyl-CoA (rxn08257; conditional)
  requires: Crotonobetainyl-CoA:carnitine CoA-transferase (EC 2.8.3.-)
ATP + CoA + D-Carnitine <=> ADP + Phosphate + D-carnitinyl-CoA (rxn08260; gapfilling)
3 H+ + H2CO3 + Cyanate <=> 2 CO2 + NH3 (rxn08277; gapfilling)
H2O + H+ + dATP <=> NH3 + dITP (rxn08313; gapfilling)
H2O + 2,3-dihydroxybenzoylserine <=> L-Serine + 2,3-Dihydroxybenzoate (rxn08328; gapfilling)
7,8-Dihydroneopterin 3'-triphosphate <=> dihydromonapterin-triphosphate (rxn08341; gapfilling)
NADPH + H+ + 2,5-diketo-D-gluconate <=> NADP + 2-Dehydro-L-gulonate (rxn08345; conditional)
  requires: 2,5-didehydrogluconate reductase (EC 1.1.1.274)
NADH + H+ + 2,5-diketo-D-gluconate <=> NAD + 5-Dehydrogluconate (rxn08346; gapfilling)
NADPH + H+ + 2,5-diketo-D-gluconate <=> NADP + 5-Dehydrogluconate (rxn08347; conditional)
  requires: gluconate 2-dehydrogenase (EC 1.1.1.215)
S-Adenosyl-L-methionine + 2-Octaprenyl-3-methyl-5-hydroxy-6-methoxy-1,4-benzoquinol <=> S-Adenosyl-homocysteine + H+ + Ubiquinol-8 (rxn08353; gapfilling)
NADP + D-Serine <=> NADPH + H+ + 2-Aminomalonate semialdehyde (rxn08371; gapfilling)
ATP + 1-Deoxy-D-xylulose <=> ADP + H+ + 1-deoxy-D-xylulose5-phosphate (rxn08380; gapfilling)
NADH + H+ + trans-3-cis-5-dodecenoyl-[acyl-carrier protein] <=> NAD + cis-dodec-5-enoyl-[acyl-carrier protein] (rxn08386; gapfilling)
NADPH + H+ + trans-3-cis-5-dodecenoyl-[acyl-carrier protein] <=> NADP + cis-dodec-5-enoyl-[acyl-carrier protein] (rxn08387; gapfilling)
NADH + H+ + trans-3-cis-7-myristoleoyl-[acyl-carrier protein] <=> NAD + Tetradecenoyl-ACP (rxn08390; gapfilling)
NADPH + H+ + trans-3-cis-7-myristoleoyl-[acyl-carrier protein] <=> NADP + Tetradecenoyl-ACP (rxn08391; gapfilling)
NADH + H+ + (2E)-Hexadecenoyl-[acp] <=> NAD + Palmitoyl-ACP (rxn08392; gapfilling)
NADPH + H+ + (2E)-Hexadecenoyl-[acp] <=> NADP + Palmitoyl-ACP (rxn08393; gapfilling)
NADH + H+ + trans-3-cis-9-palmitoleoyl-[acyl-carrier protein] <=> NAD + Hexadecenoyl-ACP (rxn08394; gapfilling)
NADPH + H+ + trans-3-cis-9-palmitoleoyl-[acyl-carrier protein] <=> NADP + Hexadecenoyl-ACP (rxn08395; gapfilling)
NADH + H+ + trans-octadec-2-enoyl-[acyl-carrier protein] <=> NAD + Octadecanoyl-ACP (rxn08396; gapfilling)
NADPH + H+ + trans-octadec-2-enoyl-[acyl-carrier protein] <=> NADP + Octadecanoyl-ACP (rxn08397; gapfilling)
NADH + H+ + trans-3-cis-11-vacceoyl-[acyl-carrier protein] <=> NAD + Octadecenoyl-ACP (rxn08398; gapfilling)
NADPH + H+ + trans-3-cis-11-vacceoyl-[acyl-carrier protein] <=> NADP + Octadecenoyl-ACP (rxn08399; gapfilling)
(S)-3-Hydroxyoctadecanoyl-CoA <=> H2O + (2E)-Octadecenoyl-CoA (rxn08413; gapfilling)
3 H+ + kdo2-lipid iva + Hexadecenoyl-ACP <=> ACP + KDO(2)-lipid IV(A) with palmitoleoyl (rxn08417; gapfilling)
Myristoyl-ACP + KDO(2)-lipid IV(A) with palmitoleoyl <=> 2 H+ + ACP + cold adapted KDO(2)-lipid (A) (rxn08418; gapfilling)
D-fructose-6-phosphate <=> Glyceraldehyde3-phosphate + Glycerone (rxn08429; gapfilling)
H2O + D-fructose-6-phosphate <=> Phosphate + D-Fructose (rxn08430; gapfilling)
H2O + Tetradecenoyl-ACP <=> ACP + tetradecenoate (rxn08435; gapfilling)
H2O + Palmitoyl-ACP <=> Palmitate + ACP (rxn08436; gapfilling)
H2O + Hexadecenoyl-ACP <=> ACP + hexadecenoate (rxn08437; gapfilling)
H2O + Decanoyl-CoA <=> CoA + H+ + Decanoate (rxn08439; gapfilling)
H2O + Lauroyl-CoA <=> CoA + H+ + ddca (rxn08440; gapfilling)
H2O + Myristoyl-CoA <=> CoA + H+ + Myristic acid (rxn08441; gapfilling)
H2O + Tetradecenoyl-CoA <=> CoA + 2 H+ + tetradecenoate (rxn08442; gapfilling)
H2O + Hexadecenoyl-CoA <=> CoA + 2 H+ + hexadecenoate (rxn08443; gapfilling)
H2O + Octadecenoyl-CoA <=> CoA + 2 H+ + octadecenoate (rxn08445; gapfilling)
H2O + Hexanoyl-CoA <=> CoA + H+ + Hexanoate (rxn08446; gapfilling)
H2O + Octanoyl-CoA <=> CoA + H+ + octanoate (rxn08447; gapfilling)
NADH + FAD + H+ <=> NAD + FADH2 (rxn08458; conditional)
NAD + hydroxymethylglutathione <=> NADH + H+ + S-Formylglutathione (rxn08460; gapfilling)
GSH + Formaldehyde <=> hydroxymethylglutathione (rxn08463; gapfilling)
FADH2 + 2 Fe+3 <=> FAD + 2 H+ + 2 Fe+2 (rxn08491; gapfilling)
NADPH + H+ + flavodoxin (oxidized) <=> NADP + flavodoxin (reduced) (rxn08519; gapfilling)
NADH + H+ + Riboflavin <=> NAD + Reduced riboflavin (rxn08521; conditional)
H2O + fructoselysine Phosphate <=> L-Lysine + H+ + D-glucose-6-phosphate (rxn08530; gapfilling)
ATP + fructoselysine <=> ADP + fructoselysine Phosphate (rxn08532; gapfilling)
H2O + D-Galactose 1-phosphate <=> Phosphate + Galactose (rxn08571; gapfilling)
beta D-Galactose <=> Galactose (rxn08582; gapfilling)
GDP-4-dehydro-D-rhamnose <=> GDP-4-oxo-L-fucose (rxn08597; gapfilling)
H2O + GDP-mannose <=> GDP + H+ + D-Mannose (rxn08599; gapfilling)
H2O + O2 + gamma-glutamyl-putrescine <=> NH3 + H2O2 + gamma-glutamyl-gamma-butyraldehyde (rxn08603; gapfilling)
ATP + L-Glutamate + Putrescine <=> ADP + Phosphate + H+ + gamma-glutamyl-putrescine (rxn08604; gapfilling)
Glycogen <=> branching glycogen (rxn08605; gapfilling)
Acetyl-CoA + D-Glucose <=> CoA + 6-Acetyl-D-glucose (rxn08607; gapfilling)
NADPH + H+ + GDP-4-oxo-L-fucose <=> NADP + GDP-L-fucose (rxn08666; gapfilling)
H2O + GppppG <=> 2 GDP + 2 H+ (rxn08667; gapfilling)
2 GSH + glutaredoxin (oxidized) <=> Oxidized glutathione + glutaredoxin (reduced) (rxn08670; gapfilling)
2 O2 + H2S <=> Sulfate + H+ (rxn08688; gapfilling)
NAD + (S)-3-Hydroxyoctadecanoyl-CoA <=> NADH + H+ + 3-Oxostearoyl-CoA (rxn08700; gapfilling)
Hexadecenoyl-CoA <=> H+ + (2E)-Hexadecenoyl-CoA (rxn08706; gapfilling)
Acetyl-CoA + Hexanoate <=> Acetate + Hexanoyl-CoA (rxn08733; gapfilling)
NADPH + H+ + 2-Aceto-2-hydroxybutanoate <=> NADP + 2,3-Dihydroxy-3-methylvalerate (rxn08764; gapfilling)
CoA + 3-Oxostearoyl-CoA <=> Acetyl-CoA + Palmitoyl-CoA (rxn08767; gapfilling)
H2O + L-alanine-D-glutamate-meso-2,6-diaminoheptanedioate <=> meso-2,6-Diaminopimelate + L-alanine-D-glutamate (rxn08773; gapfilling)
H2O + L-alanine-L-glutamate <=> L-Glutamate + L-Alanine (rxn08775; gapfilling)
3 H+ + Palmitate + kdo2-lipid a <=> H2O + hepta-acylated KDO(2)-lipid (A) (rxn08790; gapfilling)
2-Acyl-sn-glycero-3-phosphoethanolamine dodecanoyl + Phosphatidylglycerol didodecanoyl <=> Glycerophosphoethanolamine + acyl phosphatidylglycerol dodecanoyl (rxn08824; gapfilling)
2-Acyl-sn-glycero-3-phosphoethanolamine tetradecanoyl + Phosphatidylglycerol ditetradecanoyl <=> Glycerophosphoethanolamine + acyl phosphatidylglycerol tetradecanoyl (rxn08825; gapfilling)
2-Acyl-sn-glycero-3-phosphoethanolamine tetradec-7-enoyl + Phosphatidylglycerol ditetradec-7-enoyl <=> Glycerophosphoethanolamine + acyl phosphatidylglycerol tetradec-7-enoyl (rxn08826; gapfilling)
2-Acyl-sn-glycero-3-phosphoethanolamine (n-C16:0) + Phosphatidylglycerol dihexadecanoyl <=> Glycerophosphoethanolamine + acyl phosphatidylglycerol hexadecanoyl (rxn08827; gapfilling)
2-Acyl-sn-glycero-3-phosphoethanolamine hexadec-9-enoyl + Phosphatidylglycerol dihexadec-9-enoyl <=> Glycerophosphoethanolamine + acyl phosphatidylglycerol hexadec-9-enoyl (rxn08828; gapfilling)
2-Acyl-sn-glycero-3-phosphoethanolamine (n-C18:0) + Phosphatidylglycerol dioctadecanoyl <=> Glycerophosphoethanolamine + acyl phosphatidylglycerol octadecanoyl (rxn08829; gapfilling)
2-Acyl-sn-glycero-3-phosphoethanolamine octadec-11-enoyl + Phosphatidylglycerol dioctadec-11-enoyl <=> Glycerophosphoethanolamine + acyl phosphatidylglycerol octadec-11-enoyl (rxn08830; gapfilling)
2-Acyl-sn-glycero-3-phosphoglycerol dodecanoyl + Phosphatidylglycerol didodecanoyl <=> Glycerophosphoglycerol + acyl phosphatidylglycerol dodecanoyl (rxn08831; gapfilling)